Differential expression of genes involved in (A) the fatty acid biosynthesis; (B) triacylglycerol biosynthesis; (C)Beta-oxidation; and (D) starch biosynthesis
Transcriptomic analysis of the oleaginous microalga Neochloris oleoabundans reveals metabolic insights into triacylglyceride accumulation. Hamid Rismani-Yazdi, et al. Biotechnol Biofuels. 2012;5:74-74. PMC3549901, F5

Differential expression of genes involved in (A) the fatty acid biosynthesis; (B) triacylglycerol biosynthesis; (C)β-oxidation; and (D) starch biosynthesis. Pathway were reconstructed based on the de novo assembly and quantitative annotation of the N. oleoabundans transcriptome. (A) Enzymes include: ACC, acetyl-CoA carboxylase (EC: 6.4.1.2); MAT, malonyl-CoA ACP transacylase (EC: 2.3.1.39); KAS, beta-ketoacyl-ACP synthase (KAS I, EC: 2.3.1.41; KASII, EC: 2.3.1.179; KAS III, EC: 2.3.1.180); KAR, beta-ketoacyl-ACP reductase (EC: 1.1.1.100); HAD, beta-hydroxyacyl-ACP dehydrase (EC: 4.2.1.-); EAR, enoyl-ACP reductase (EC: 1.3.1.9); AAD, acyl-ACP desaturase (EC: 1.14.19.2); OAH, oleoyl-ACP hydrolase (EC: 3.1.2.14); FatA, Acyl-ACP thioesterase A (EC: 3.1.2.-); Δ12D, Δ12(ω6)-desaturase (EC: 1.4.19.6); Δ15D, Δ15(ω3)-desaturase (EC: 1.4.19.-); (B) Enzymes include: GK, glycerol kinase (EC: 2.7.1.30); GPAT, glycerol-3-phosphate O-acyltransferase (EC: 2.3.1.15); AGPAT, 1-acyl-sn-glycerol-3-phosphate O-acyltransferase (EC:2.3.1.51); PP, phosphatidate phosphatase (EC: 3.1.3.4); DGAT, diacylglycerol O-acyltransferase (EC: 2.3.1.20); and PDAT, phopholipid:diacyglycerol acyltransferase (EC 2.3.1.158); (C) Enzymes include: ACS, acyl-CoA synthetase (EC: 6.2.1.3); ACOX1, acyl-CoA oxidase (EC: 1.3.3.6); ECH, enoly-CoA hydratase (EC: 4.2.1.17); HADH, 3-hydroxyacyl-CoA dehydrogenase (EC: 1.1.1.35); ACAT, acetyl-CoA C-acetyltransferase (EC: 2.3.1.16, 2.3.1.9); (D) Enzymes include: PGM, phosphoglucomutase (EC: 5.4.2.2); AGPase, ADP-glucose pyrophosphorylase (EC: 2.7.7.27); SS, starch synthase (EC: 2.4.1.21); BE, α-1,4-glucan branching enzyme (EC: 2.4.1.18); and HXK, hexokinase (2.7.1.1). Starch catabolism enzymes include: α-AMY, α-amylase (EC: 3.2.1.1); O1,6G, oligo-1,6-glucosidase (EC: 3.2.1.10); β-AMY, β-amylase (EC: 3.2.1.2); and SPase, starch phosphorylase (EC: 2.4.1.1). Ethanol fermentation via pyruvate enzymes include: PDC, pyruvate decarboxylase (EC: 4.1.1.1); and ADH, alcohol dehydrogenase (EC: 1.1.1.1). Enzymes aceE, pyruvate dehydrogenase E1 component (EC 1.2.4.1); aceF, pyruvate dehydrogenase E2 component (EC: 2.3.1.12); and pdhD, dihydrolipoamide dehydrogenase (EC 1.8.1.4), transforms pyruvate into acetyl-CoA. Key enzymes are shown with an asterisk (*) next to the enzyme abbreviations, and dashed arrows denote reaction(s) for which the enzymes are not shown. All presented fold changes are statistically significant, q value < 0.05.
